Chlorpheniramine
Danio rerio, Comparative Toxicogenomics Database, MeSH D002744

Interactions in context:
- Chlorpheniramine binds to and affects the activity of HRH1 protein (PMID 17496723)
